L-leucine biosynthesis in Cupriavidus necator (strain ATCC 17699 / DSM 428 / KCTC 22496 / NCIMB 10442 / H16 / Stanier 337) (Ralstonia eutropha)

Class: Amino-acid biosynthesis

Sub-pathway: L-leucine from 3-methyl-2-oxobutanoate
Step 1 of 4: 2-isopropylmalate synthase, gene leuA (H16_A1041), UniProt Q0KCT8, EC 2.3.3.13
  3-methyl-2-oxobutanoate + acetyl-CoA + H2O = (2S)-2-isopropylmalate + CoA + H(+) [RHEA:21524]
  Cofactors: Mn(2+)
  Location: Cytoplasm
  Evidence for the pathway: by sequence model
